Target: RNF166
Organism: Homo sapiens
Identifier: Q96A37
Protein name: E3 ubiquitin-protein ligase RNF166

Regulation collected from pathway and interaction resources:
1. BIRC6+RPS27A complex activates RNF166 [SIGNOR; PMID 34199813]
2. BIRC6+UBA52 complex activates RNF166 [SIGNOR; PMID 34199813]
3. BIRC6+UBB complex activates RNF166 [SIGNOR; PMID 34199813]
4. BIRC6+UBC complex activates RNF166 [SIGNOR; PMID 34199813]
5. RPS27A+UBE2A complex activates RNF166 [SIGNOR; PMID 34199813]
6. RPS27A+UBE2B complex activates RNF166 [SIGNOR; PMID 34199813]
7. RPS27A+UBE2C complex activates RNF166 [SIGNOR; PMID 34199813]
8. RPS27A+UBE2D1 complex activates RNF166 [SIGNOR; PMID 34199813]
9. RPS27A+UBE2D2 complex activates RNF166 [SIGNOR; PMID 34199813]
10. RPS27A+UBE2D3 complex activates RNF166 [SIGNOR; PMID 34199813]
11. RPS27A+UBE2D4 complex activates RNF166 [SIGNOR; PMID 34199813]
12. RPS27A+UBE2E1 complex activates RNF166 [SIGNOR; PMID 34199813]
13. RPS27A+UBE2E2 complex activates RNF166 [SIGNOR; PMID 34199813]
14. RPS27A+UBE2E3 complex activates RNF166 [SIGNOR; PMID 34199813]
15. RPS27A+UBE2G1 complex activates RNF166 [SIGNOR; PMID 34199813]
16. RPS27A+UBE2G2 complex activates RNF166 [SIGNOR; PMID 34199813]
17. RPS27A+UBE2H complex activates RNF166 [SIGNOR; PMID 34199813]
18. RPS27A+UBE2I complex activates RNF166 [SIGNOR; PMID 34199813]
19. RPS27A+UBE2J1 complex activates RNF166 [SIGNOR; PMID 34199813]
20. RPS27A+UBE2J2 complex activates RNF166 [SIGNOR; PMID 34199813]
21. RPS27A+UBE2K complex activates RNF166 [SIGNOR; PMID 34199813]
22. RPS27A+UBE2L3 complex activates RNF166 [SIGNOR; PMID 34199813]
23. RPS27A+UBE2L5 complex activates RNF166 [SIGNOR; PMID 34199813]
24. RPS27A+UBE2L6 complex activates RNF166 [SIGNOR; PMID 34199813]
25. RPS27A+UBE2M complex activates RNF166 [SIGNOR; PMID 34199813]
26. RPS27A+UBE2N complex activates RNF166 [SIGNOR; PMID 34199813]
27. RPS27A+UBE2NL complex activates RNF166 [SIGNOR; PMID 34199813]
28. RPS27A+UBE2Q1 complex activates RNF166 [SIGNOR; PMID 34199813]
29. RPS27A+UBE2Q2 complex activates RNF166 [SIGNOR; PMID 34199813]
30. RPS27A+UBE2R2 complex activates RNF166 [SIGNOR; PMID 34199813]
31. RPS27A+UBE2S complex activates RNF166 [SIGNOR; PMID 34199813]
32. RPS27A+UBE2T complex activates RNF166 [SIGNOR; PMID 34199813]
33. RPS27A+UBE2U complex activates RNF166 [SIGNOR; PMID 34199813]
34. RPS27A+UBE2V1 complex activates RNF166 [SIGNOR; PMID 34199813]
35. RPS27A+UBE2V2 complex activates RNF166 [SIGNOR; PMID 34199813]
36. RPS27A+UBE2W complex activates RNF166 [SIGNOR; PMID 34199813]
37. RPS27A+UBE2Z complex activates RNF166 [SIGNOR; PMID 34199813]
38. UBA52+UBE2A complex activates RNF166 [SIGNOR; PMID 34199813]
39. UBA52+UBE2B complex activates RNF166 [SIGNOR; PMID 34199813]
40. UBA52+UBE2C complex activates RNF166 [SIGNOR; PMID 34199813]
41. UBA52+UBE2D1 complex activates RNF166 [SIGNOR; PMID 34199813]
42. UBA52+UBE2D2 complex activates RNF166 [SIGNOR; PMID 34199813]
43. UBA52+UBE2D3 complex activates RNF166 [SIGNOR; PMID 34199813]
44. UBA52+UBE2D4 complex activates RNF166 [SIGNOR; PMID 34199813]
45. UBA52+UBE2E1 complex activates RNF166 [SIGNOR; PMID 34199813]
46. UBA52+UBE2E2 complex activates RNF166 [SIGNOR; PMID 34199813]
47. UBA52+UBE2E3 complex activates RNF166 [SIGNOR; PMID 34199813]
48. UBA52+UBE2G1 complex activates RNF166 [SIGNOR; PMID 34199813]
49. UBA52+UBE2G2 complex activates RNF166 [SIGNOR; PMID 34199813]
50. UBA52+UBE2H complex activates RNF166 [SIGNOR; PMID 34199813]
51. UBA52+UBE2I complex activates RNF166 [SIGNOR; PMID 34199813]
52. UBA52+UBE2J1 complex activates RNF166 [SIGNOR; PMID 34199813]
53. UBA52+UBE2J2 complex activates RNF166 [SIGNOR; PMID 34199813]
54. UBA52+UBE2K complex activates RNF166 [SIGNOR; PMID 34199813]
55. UBA52+UBE2L3 complex activates RNF166 [SIGNOR; PMID 34199813]
56. UBA52+UBE2L5 complex activates RNF166 [SIGNOR; PMID 34199813]
57. UBA52+UBE2L6 complex activates RNF166 [SIGNOR; PMID 34199813]
58. UBA52+UBE2M complex activates RNF166 [SIGNOR; PMID 34199813]
59. UBA52+UBE2N complex activates RNF166 [SIGNOR; PMID 34199813]
60. UBA52+UBE2NL complex activates RNF166 [SIGNOR; PMID 34199813]
61. UBA52+UBE2Q1 complex activates RNF166 [SIGNOR; PMID 34199813]
62. UBA52+UBE2Q2 complex activates RNF166 [SIGNOR; PMID 34199813]
63. UBA52+UBE2R2 complex activates RNF166 [SIGNOR; PMID 34199813]
64. UBA52+UBE2S complex activates RNF166 [SIGNOR; PMID 34199813]
65. UBA52+UBE2T complex activates RNF166 [SIGNOR; PMID 34199813]
66. UBA52+UBE2U complex activates RNF166 [SIGNOR; PMID 34199813]
67. UBA52+UBE2V1 complex activates RNF166 [SIGNOR; PMID 34199813]
68. UBA52+UBE2V2 complex activates RNF166 [SIGNOR; PMID 34199813]
69. UBA52+UBE2W complex activates RNF166 [SIGNOR; PMID 34199813]
70. UBA52+UBE2Z complex activates RNF166 [SIGNOR; PMID 34199813]
71. UBB+UBE2A complex activates RNF166 [SIGNOR; PMID 34199813]
72. UBB+UBE2B complex activates RNF166 [SIGNOR; PMID 34199813]
73. UBB+UBE2C complex activates RNF166 [SIGNOR; PMID 34199813]
74. UBB+UBE2D1 complex activates RNF166 [SIGNOR; PMID 34199813]
75. UBB+UBE2D2 complex activates RNF166 [SIGNOR; PMID 34199813]
76. UBB+UBE2D3 complex activates RNF166 [SIGNOR; PMID 34199813]
77. UBB+UBE2D4 complex activates RNF166 [SIGNOR; PMID 34199813]
78. UBB+UBE2E1 complex activates RNF166 [SIGNOR; PMID 34199813]
79. UBB+UBE2E2 complex activates RNF166 [SIGNOR; PMID 34199813]
80. UBB+UBE2E3 complex activates RNF166 [SIGNOR; PMID 34199813]
81. UBB+UBE2G1 complex activates RNF166 [SIGNOR; PMID 34199813]
82. UBB+UBE2G2 complex activates RNF166 [SIGNOR; PMID 34199813]
83. UBB+UBE2H complex activates RNF166 [SIGNOR; PMID 34199813]
84. UBB+UBE2I complex activates RNF166 [SIGNOR; PMID 34199813]
85. UBB+UBE2J1 complex activates RNF166 [SIGNOR; PMID 34199813]
86. UBB+UBE2J2 complex activates RNF166 [SIGNOR; PMID 34199813]
87. UBB+UBE2K complex activates RNF166 [SIGNOR; PMID 34199813]
88. UBB+UBE2L3 complex activates RNF166 [SIGNOR; PMID 34199813]
89. UBB+UBE2L5 complex activates RNF166 [SIGNOR; PMID 34199813]
90. UBB+UBE2L6 complex activates RNF166 [SIGNOR; PMID 34199813]
91. UBB+UBE2M complex activates RNF166 [SIGNOR; PMID 34199813]
92. UBB+UBE2N complex activates RNF166 [SIGNOR; PMID 34199813]
93. UBB+UBE2NL complex activates RNF166 [SIGNOR; PMID 34199813]
94. UBB+UBE2Q1 complex activates RNF166 [SIGNOR; PMID 34199813]
95. UBB+UBE2Q2 complex activates RNF166 [SIGNOR; PMID 34199813]
96. UBB+UBE2R2 complex activates RNF166 [SIGNOR; PMID 34199813]
97. UBB+UBE2S complex activates RNF166 [SIGNOR; PMID 34199813]
98. UBB+UBE2T complex activates RNF166 [SIGNOR; PMID 34199813]
99. UBB+UBE2U complex activates RNF166 [SIGNOR; PMID 34199813]
100. UBB+UBE2V1 complex activates RNF166 [SIGNOR; PMID 34199813]
101. UBB+UBE2V2 complex activates RNF166 [SIGNOR; PMID 34199813]
102. UBB+UBE2W complex activates RNF166 [SIGNOR; PMID 34199813]
103. UBB+UBE2Z complex activates RNF166 [SIGNOR; PMID 34199813]
104. UBC+UBE2A complex activates RNF166 [SIGNOR; PMID 34199813]
105. UBC+UBE2B complex activates RNF166 [SIGNOR; PMID 34199813]
106. UBC+UBE2C complex activates RNF166 [SIGNOR; PMID 34199813]
107. UBC+UBE2D1 complex activates RNF166 [SIGNOR; PMID 34199813]
108. UBC+UBE2D2 complex activates RNF166 [SIGNOR; PMID 34199813]
109. UBC+UBE2D3 complex activates RNF166 [SIGNOR; PMID 34199813]
110. UBC+UBE2D4 complex activates RNF166 [SIGNOR; PMID 34199813]
111. UBC+UBE2E1 complex activates RNF166 [SIGNOR; PMID 34199813]
112. UBC+UBE2E2 complex activates RNF166 [SIGNOR; PMID 34199813]
113. UBC+UBE2E3 complex activates RNF166 [SIGNOR; PMID 34199813]
114. UBC+UBE2G1 complex activates RNF166 [SIGNOR; PMID 34199813]
115. UBC+UBE2G2 complex activates RNF166 [SIGNOR; PMID 34199813]
116. UBC+UBE2H complex activates RNF166 [SIGNOR; PMID 34199813]
117. UBC+UBE2I complex activates RNF166 [SIGNOR; PMID 34199813]
118. UBC+UBE2J1 complex activates RNF166 [SIGNOR; PMID 34199813]
119. UBC+UBE2J2 complex activates RNF166 [SIGNOR; PMID 34199813]
120. UBC+UBE2K complex activates RNF166 [SIGNOR; PMID 34199813]
121. UBC+UBE2L3 complex activates RNF166 [SIGNOR; PMID 34199813]
122. UBC+UBE2L5 complex activates RNF166 [SIGNOR; PMID 34199813]
123. UBC+UBE2L6 complex activates RNF166 [SIGNOR; PMID 34199813]
124. UBC+UBE2M complex activates RNF166 [SIGNOR; PMID 34199813]
125. UBC+UBE2N complex activates RNF166 [SIGNOR; PMID 34199813]
126. UBC+UBE2NL complex activates RNF166 [SIGNOR; PMID 34199813]
127. UBC+UBE2Q1 complex activates RNF166 [SIGNOR; PMID 34199813]
128. UBC+UBE2Q2 complex activates RNF166 [SIGNOR; PMID 34199813]
129. UBC+UBE2R2 complex activates RNF166 [SIGNOR; PMID 34199813]
130. UBC+UBE2S complex activates RNF166 [SIGNOR; PMID 34199813]
131. UBC+UBE2T complex activates RNF166 [SIGNOR; PMID 34199813]
132. UBC+UBE2U complex activates RNF166 [SIGNOR; PMID 34199813]
133. UBC+UBE2V1 complex activates RNF166 [SIGNOR; PMID 34199813]
134. UBC+UBE2V2 complex activates RNF166 [SIGNOR; PMID 34199813]
135. UBC+UBE2W complex activates RNF166 [SIGNOR; PMID 34199813]
136. UBC+UBE2Z complex activates RNF166 [SIGNOR; PMID 34199813]
137. Binding partners, no direction known: UBE2D4 [HuRI, IntAct; PMID 19549727, 32296183]; XAF1 [HINT, HuRI, IntAct; PMID 33130818, 33961781, 32296183]

Intercellular roles and location: intracellular